# Oleyl alcohol (NF)
KEGG drug D05245
Also called: Witcohol 85 (TN)

## Properties
  Formula: C18H36O
  Exact mass: 268.2766
  Mol weight: 268.48

## Efficacy
  Pharmaceutic aid (emollient, emulsifying)

## Cross-references
  CAS: 143-28-2
  PubChem: 47206962
  LigandBox: D05245
  NIKKAJI: J5.818A
